Equation: an N-acyl-L-amino acid + H2O = an L-alpha-amino acid + a carboxylate
Left side:
- an N-acyl-L-amino acid [N-acyl-L-α-amino acid anion]: CHEBI:59874; formula C3H2NO3R2, charge -1; SMILES [1*][C@H](NC([2*])=O)C(=O)[O-]
- H2O [water]: CHEBI:15377; formula H2O, charge 0; SMILES O
Right side:
- an L-alpha-amino acid [L-α-amino acid zwitterion]: CHEBI:59869; formula C2H4NO2R, charge 0; SMILES *[C@H]([NH3+])C(=O)[O-]
- a carboxylate [carboxylic acid anion]: CHEBI:29067; formula CO2R, charge -1; SMILES [1*]C(=O)[O-]
Reaction SMILES (left to right): [1*][C@H](NC([2*])=O)C(=O)[O-].[H]O[H]>>*[C@H]([NH3+])C(=O)[O-].[1*]C(=O)[O-]
Status: approved, chemically balanced.
General form of 12 reaction(s):
- an N-acyl-L-aspartate + H2O = a carboxylate + L-aspartate (RHEA:10872)
- N(alpha)-formyl-L-methionine + H2O = formate + L-methionine (RHEA:17781)
- N-acetyl-L-lysine + H2O = L-lysine + acetate (RHEA:28598)
- an N-acetyl-L-cysteine-S-conjugate + H2O = an S-substituted L-cysteine + acetate (RHEA:36855)
- an N-fatty-acyl-L-alpha-amino acid + H2O = an L-alpha-amino acid + a fatty acid (RHEA:52628)
- an N-acyl-aromatic L-alpha-amino acid + H2O = an aromatic L-alpha-amino acid + a carboxylate (RHEA:54184)
- N-acetyl-L-glutamine + H2O = L-glutamine + acetate (RHEA:67368)
- N-acetyl-L-methionine + H2O = L-methionine + acetate (RHEA:67440)
- N-acetyl-L-cysteine + H2O = L-cysteine + acetate (RHEA:75515)
- N-acetyl-L-leucine + H2O = L-leucine + acetate (RHEA:81115)
- N-acetyl-L-isoleucine + H2O = L-isoleucine + acetate (RHEA:81119)
- N-acetyl-L-valine + H2O = L-valine + acetate (RHEA:81123)

Enzymes curated in Swiss-Prot (17 proteins, 13 organisms):
- Homo sapiens (Human): ACY1 (Q03154; physiological direction left-to-right; experimental; PMID:12933810); PM20D1 (Q6GTS8; physiological direction left-to-right and right-to-left; experimental; PMID:27374330)
- Mus musculus (Mouse): Pm20d1 (Q8C165; physiological direction left-to-right and right-to-left; experimental; PMID:27374330, PMID:29967167, PMID:32271712, PMID:32402239); Acy1 (Q99JW2; physiological direction left-to-right; experimental; PMID:31587987)
- Rhodococcus erythropolis (Arthrobacter picolinophilus): aam (K9NBS6; experimental; PMID:21073421)
- Bos taurus (Bovine): PM20D1 (Q2T9M7; physiological direction left-to-right and right-to-left; by similarity)
- Danio rerio (Zebrafish) (Brachydanio rerio): pm20d1.2 (Q08BB2; physiological direction left-to-right and right-to-left; by similarity); pm20d1.1 (Q32LT9; physiological direction left-to-right and right-to-left; by similarity)
- Dictyostelium discoideum (Social amoeba): acy1 (Q55DP8)
- Gallus gallus (Chicken): PM20D1 (Q5ZL18; physiological direction left-to-right and right-to-left; by similarity)
- Geobacillus stearothermophilus (Bacillus stearothermophilus): amaA (P37112)
- Parageobacillus thermoglucosidasius (Geobacillus thermoglucosidasius): (P37356)
- Pongo abelii (Sumatran orangutan) (Pongo pygmaeus abelii): ACY1 (Q5RFB0; physiological direction left-to-right; by similarity)
- Rattus norvegicus (Rat): Acy1a (Q6AYS7; physiological direction left-to-right; PMID:15938642); Acy1b (Q6PTT0; physiological direction left-to-right; curator inference; PMID:11012679)
- Sus scrofa (Pig): ACY1 (P37111; physiological direction left-to-right; by similarity)
- Xenopus tropicalis (Western clawed frog) (Silurana tropicalis): pm20d1 (Q08BT9; physiological direction left-to-right and right-to-left; by similarity)

Literature: PMID:3355856, PMID:2318199, PMID:12933810, PMID:10727768, PMID:15796916, PMID:16313167, PMID:7662111, PMID:9671543

Enzyme classification: EC 3.5.1.14, N-acyl-aliphatic-L-amino acid amidohydrolase
Gene Ontology function: GO:0004046 aminoacylase activity
Cross-references: MetaCyc AMINOACYLASE-RXN; KEGG R01263
Rhea entry RHEA:15565.
